Epigenetic Regulation of Autophagy Beyond the Cytoplasm: A Review
Epigenetic Regulation of Autophagy Beyond the Cytoplasm: A Review. Yin Shi, et al. Front Cell Dev Biol. 2021;9:675599. PMC8237754, F1

AMPK-SIRT1-autophagy signaling pathway. Adenosine monophosphate phosphorylates GAPDH which in turn translocates to the nuclei, activates Sirt1 through direct interaction allowing LC3 and histone deacetylation, Brd4 release, recruitment of the methyltransferase G9a and induction of autophagy. Ac, acetylation; P, phosphorylation; Me, methylation.

Candidate Homo sapiens genes, from OCR of the figure and alias matching: SIRT1, GAPDH, FOXO1, BRD4
